Relations of Homo sapiens SLC35E2A in Comparative Toxicogenomics Database, through Pathway Commons
Gene-to-gene relations here were derived automatically, often by joining two papers through a shared chemical. They need not mean that one gene acts on the other.

SLC35E2A has its expression controlled by NOG [PMID 27188386].
SLC35E2A is affected by 17beta-estradiol [PMID 14699072]; N(alpha)-methyl-L-tryptophan [PMID 31054353]; aflatoxin B1 [PMID 20106945, 27153756]; benzo[a]pyrene [PMID 20106945, 26238291]; bisphenol A [PMID 29275510]; butanal [PMID 26079696]; cisplatin [PMID 27392435]; cyclosporin A [PMID 25562108]; dicrotophos [PMID 28302478]; dorsomorphin [PMID 27188386]; entinostat [PMID 26272509, 27188386]; methylmercury chloride [PMID 27188386]; niclosamide [PMID 36318118]; phenylmercury acetate [PMID 26272509, 27188386]; trichostatin A [PMID 24935251]; valproic acid [PMID 24383497, 24935251, 25979313, 26272509, 27188386, 28001369 and 1 more]; vorinostat [PMID 27188386]; zidovudine [PMID 24292225].